Lesiczka2024 - Genome-scale Metabolic Model Midichloria mitochondrii (BioModels MODEL2404170001): Phenylalanine, tyrosine and tryptophan biosynthesis
Organism: Candidatus Midichloria mitochondrii
8 reactions and 4 genes.
The model assigns no subsystems; reactions are grouped by the KEGG pathway of their KEGG reaction, so a group may be only a fragment of its pathway.

1. 3-deoxy-D-arabino-heptulosonate 7-phosphate synthetase (DDPA), EC 2.5.1.54
   D-Erythrose 4-phosphate + H2O + Phosphoenolpyruvate => 2-Dehydro-3-deoxy-D-arabino-heptonate 7-phosphate + Phosphate  (cytosol)

2. 3-dehydroquinate synthase (DHQS), EC 4.2.3.4
   2-Dehydro-3-deoxy-D-arabino-heptonate 7-phosphate => 3-Dehydroquinate + Phosphate  (cytosol)
   Genes: Ir9_Mm_01000

3. 3-dehydroquinate dehydratase, irreversible (DHQTi), EC 4.2.1.10
   3-Dehydroquinate => 3-Dehydroshikimate + H2O  (cytosol)
   Genes: Ir9_Mm_01040

4. Shikimate dehydrogenase (SHK3Dr), EC 1.1.1.25, 1.1.1.282
   3-Dehydroshikimate + H+ + NADPH <=> NADP+ + Shikimate  (cytosol)

5. Shikimate kinase (SHKK), EC 2.7.1.71
   ATP + Shikimate => ADP + H+ + Shikimate 5-phosphate  (cytosol)
   Genes: Ir9_Mm_01000

6. Phenylalanine transaminase (PHETA1), EC 2.6.1.1, 2.6.1.5, 2.6.1.57, 2.6.1.9
   2-Oxoglutarate + L-Phenylalanine <=> L-Glutamate + Phenylpyruvate  (cytosol)
   Genes: Ir9_Mm_00324 or Ir9_Mm_00897

7. Tyrosine transaminase (TYRTA), EC 2.6.1.1, 2.6.1.5, 2.6.1.57, 2.6.1.9
   2-Oxoglutarate + L-Tyrosine <=> 3-(4-Hydroxyphenyl)pyruvate + L-Glutamate  (cytosol)
   Genes: Ir9_Mm_00324 or Ir9_Mm_00897

8. Tyrosine transaminase  irreversible (TYRTAi), EC 2.6.1.1, 2.6.1.5, 2.6.1.57, 2.6.1.9
   3-(4-Hydroxyphenyl)pyruvate + L-Glutamate => 2-Oxoglutarate + L-Tyrosine  (cytosol)
   Genes: Ir9_Mm_00324